D-Alanine metabolism in Zymomonas mobilis
Subsystem of Zymomonas mobilis ZM4 (BioModels BIOMD0000001088), a genome-scale metabolic model of Zymomonas mobilis. It holds 2 reactions and 2 genes.
The model assigns no subsystems; reactions are grouped by the KEGG pathway of their KEGG reaction, so a group may be only a fragment of its pathway.

1. alanine racemase, EC 5.1.1.1
   L-Alanine; L-2-Aminopropionic acid; L-alpha-Alanine ⇌ D-Alanine; D-2-Aminopropionic acid; D-Ala  (cytoplasm)
   Genes: Q5NM44
   KEGG R00401; MetaNetX MNXR95693

2. D-alanine-D-alanine ligase, EC 6.3.2.4
   ATP; Adenosine 5'-triphosphate + 2 D-Alanine; D-2-Aminopropionic acid; D-Ala → ADP; Adenosine 5'-diphosphate + Orthophosphate; Phosphate; Phosphoric acid; Orthophosphoric acid + H+;Hydron + D-Alanyl-D-alanine; D-Ala-D-Ala  (cytoplasm)
   Genes: Q9RNM9
   KEGG R01150; MetaNetX MNXR95678